Dlk1-mouse-bone remodeling
Organism: Mus musculus
Type: Gene Ontology causal activity model

Steps, upstream to downstream:
1. signaling receptor activity
   part of: estrogen receptor signaling pathway [PMID 21308776]
   small-molecule activator (+): estradiol [PMID 21308776]
   negatively regulates (-) step 2 (Dlk1 activity) [PMID 21308776]

2. activity of Dlk1 [GO_REF:0000008]
   part of: positive regulation of osteoclast differentiation [GO_REF:0000008]; positive regulation of bone resorption [GO_REF:0000008]; regulation of bone remodeling [GO_REF:0000008]; negative regulation of ossification [GO_REF:0000008]; negative regulation of osteoblast differentiation [GO_REF:0000008]

3. positive regulation of osteoclast differentiation
   positively regulates (+) step 4 (osteoclast differentiation) [GO_REF:0000008]

4. osteoclast differentiation
   is causally upstream of step 6 (bone resorption) [PMID 21308776]

5. positive regulation of bone resorption
   positively regulates (+) step 6 (bone resorption) [GO_REF:0000008]

6. bone resorption
   part of: bone remodeling [PMID 21308776]

7. regulation of bone remodeling
   regulates bone remodeling [GO_REF:0000008]

8. negative regulation of ossification
   negatively regulates (-) step 11 (ossification involved in bone remodeling) [GO_REF:0000008]

9. negative regulation of osteoblast differentiation
   negatively regulates (-) step 10 (osteoblast differentiation) [GO_REF:0000008]

10. osteoblast differentiation
   is causally upstream of step 11 (ossification involved in bone remodeling) [PMID 21308776]

11. ossification involved in bone remodeling
   part of: bone remodeling [PMID 21308776]

Gene products: Dlk1